Pathway figure: CD40 pathway genes upregulated (red) or downregulated (green) by exposure of primary human keratinocytes to TSST-1 (100 μg/ml) or SEB (100 μg/ml) in triplicate assays for 6 h exposure time
Paper: Human Keratinocyte Response to Superantigens. Patrick M. Schlievert, et al. mSphere. 2020 Sep-Oct;5(5):e00803-20. PMC7568652, F3
Candidate Homo sapiens genes, from OCR of the figure and alias matching: CD40, TRAF1, TRAF6, TRAF5, TANK, TRAF3, ATF1

Caption: CD40 pathway genes upregulated (red) or downregulated (green) by exposure of primary human keratinocytes to TSST-1 (100 μg/ml) or SEB (100 μg/ml) in triplicate assays for 6 h exposure time. PI3K, phosphatidylinositol 3-kinase; IKK, IκB kinase; JNK, Jun N-terminal protein kinase; ERK1/2, extracellular signal-regulated kinase 1/2.
